ANXA11 (annexin A11)
Signalling relations curated in SPIKE. Organism: Homo sapiens.

Upstream: MIR122 inhibits (-) ANXA11. Luciferase activity assay [Tsai 2009, PMID 19296470]
Interacts with: HNRNPH3 (IP) [PMID 16169070]; SRI (IP) [PMID 16189514]; PDCD6 (IP) [PMID 16189514]; ALG2 [PMID 18256029]; S100A6 (IP) [PMID 16189514]; ENO2 (IP) [PMID 16169070]; PLSCR1 (IP) [PMID 16189514, 16713569]